# C8x-C8y:*-O2a:C8x+C8y-C8x+C8y; O1a-O2a:*-C1a:C8y-C8y; O1a-O2a:*-C1a:C8y-C8y
KEGG reaction class RC02203 (atom-type changes at the reaction centre, the different atoms and the matched atoms)

## Substrate-product pairs
- Dopamine / Mescaline

## Reactions
- Dopamine <=> Mescaline (R08444)
